2-hydroxyhexadecanoate + ATP + CoA = 2-hydroxyhexadecanoyl-CoA + AMP + diphosphate
Rhea reaction RHEA:44204

Left side:
- 2-hydroxyhexadecanoate: CHEBI:65097; formula C16H31O3, charge -1; SMILES CCCCCCCCCCCCCCC(O)C(=O)[O-]
- ATP [ATP(4−)]: CHEBI:30616; formula C10H12N5O13P3, charge -4; SMILES Nc1ncnc2c1ncn2[C@@H]1O[C@H](COP(=O)([O-])OP(=O)([O-])OP(=O)([O-])[O-])[C@@H](O)[C@H]1O
- CoA [coenzyme A(4−)]: CHEBI:57287; formula C21H32N7O16P3S, charge -4; SMILES CC(C)(COP(=O)([O-])OP(=O)([O-])OC[C@H]1O[C@@H](n2cnc3c(N)ncnc32)[C@H](O)[C@@H]1OP(=O)([O-])[O-])[C@@H](O)C(=O)NCCC(=O)NCCS
Right side:
- 2-hydroxyhexadecanoyl-CoA [2-hydroxypalmitoyl-CoA(4−)]: CHEBI:74115; formula C37H62N7O18P3S, charge -4; SMILES CCCCCCCCCCCCCCC(O)C(=O)SCCNC(=O)CCNC(=O)[C@H](O)C(C)(C)COP(=O)([O-])OP(=O)([O-])OC[C@H]1O[C@@H](n2cnc3c(N)ncnc32)[C@H](O)[C@@H]1OP(=O)([O-])[O-]
- AMP [adenosine 5'-monophosphate(2−)]: CHEBI:456215; formula C10H12N5O7P, charge -2; SMILES Nc1ncnc2c1ncn2[C@@H]1O[C@H](COP(=O)([O-])[O-])[C@@H](O)[C@H]1O
- diphosphate [diphosphate(3−)]: CHEBI:33019; formula HO7P2, charge -3; SMILES O=P([O-])([O-])OP(=O)([O-])O
Reaction SMILES (left to right): CCCCCCCCCCCCCCC(O)C(=O)[O-].NC1=NC=NC2=C1N=CN2[C@@H]1O[C@H](COP(=O)([O-])OP(=O)([O-])OP(=O)([O-])[O-])[C@@H](O)[C@H]1O.CC(C)(COP(=O)([O-])OP(=O)([O-])OC[C@H]1O[C@@H](N2C=NC3=C2N=CN=C3N)[C@H](O)[C@@H]1OP(=O)([O-])[O-])[C@@H](O)C(=O)NCCC(=O)NCCS>>CCCCCCCCCCCCCCC(O)C(=O)SCCNC(=O)CCNC(=O)[C@H](O)C(C)(C)COP(=O)([O-])OP(=O)([O-])OC[C@H]1O[C@@H](N2C=NC3=C2N=CN=C3N)[C@H](O)[C@@H]1OP(=O)([O-])[O-].NC1=NC=NC2=C1N=CN2[C@@H]1O[C@H](COP(=O)([O-])[O-])[C@@H](O)[C@H]1O.O=P([O-])([O-])OP(=O)([O-])O
Status: approved, chemically balanced.
Gene Ontology function: GO:0004467 long-chain fatty acid-CoA ligase activity
Specific form of: a long-chain fatty acid + ATP + CoA = a long-chain fatty acyl-CoA + AMP + diphosphate (RHEA:15421)

Enzymes curated in Swiss-Prot (1 proteins, 1 organisms):
- Mycobacterium tuberculosis (strain ATCC 25618 / H37Rv): fadD6, Medium/long-chain-fatty-acid--CoA ligase FadD6 (O05307; physiological direction left-to-right; experimental; PMID:15984864)

Literature: PMID:15984864
